Pathway: spermidine biosynthesis
Organism: Escherichia coli O157:H7 (strain EC4115 / EHEC)

Class: Amine and polyamine biosynthesis

Sub-pathway: spermidine from putrescine
Step 1 of 1: Polyamine aminopropyltransferase, gene speE (ECH74115_0128), UniProt B5YZF6, EC 2.5.1.16
  S-adenosyl 3-(methylsulfanyl)propylamine + putrescine = S-methyl-5'-thioadenosine + spermidine + H(+) [RHEA:12721]
  Location: Cytoplasm
  Function: Catalyzes the irreversible transfer of a propylamine group from the amino donor S-adenosylmethioninamine (decarboxy-AdoMet) to putrescine (1,4-diaminobutane) to yield spermidine.
  Evidence for the pathway: by sequence model
